MNXR134473: dTDP-6-deoxy-L-mannose:NADP+ 4-oxidoreductase

Reaction: GDP-4-dehydro-6-deoxy-L-mannose (MNXM1103598) + H(+) (MNXM1) + NADPH (MNXM738702) = GDP-6-deoxy-L-mannose (MNXM1103600) + NADP(+) (MNXM5)
Mass and charge balanced.
EC numbers: 1.1.1.133 (dTDP-4-dehydrorhamnose reductase)

The same reaction in each source database:
- ModelSEED rxn03269 (dTDP-6-deoxy-L-mannose:NADP+ 4-oxidoreductase): NADP + GDP-L-rhamnose = NADPH + H+ + GDP-4-oxo-L-rhamnose
